The haptoglobin beta subunit sequesters HMGB1 toxicity in sterile and infectious inflammation
The haptoglobin beta subunit sequesters HMGB1 toxicity in sterile and infectious inflammation. Huan Yang, et al. J Intern Med. ;282(1):76-93. PMC5477782, F8

During infection or injury, HMGB1, a critical mediator in the final common pathway of inflammation, is actively secreted or passively released outside of the cells. Haptoglobin binds HMGB1 and inhibits its toxicity; and haptoglobin β subunit alone is sufficient to recapitulate the effects of the full-length haptoglobin. HMGB1-haptoglobin β complexes act via CD163 and elicit an anti-inflammatory response by stimulating HO-1 expression and IL-10 release; and by inhibiting pro-inflammatory cytokine release. Thus, haptoglobin β acts as an endogenous inhibitor of HMGB1 via a novel CD163-dependent anti-inflammatory pathway.

Possible Homo sapiens genes, matched automatically to the figure's text: HMGB1, HP, CD163
